Organism: Rattus norvegicus
Assembly: Homodimer

Components:
Mat1a (S-adenosylmethionine synthase isoform type-1, UniProt P13444), 2 copies

EC: 2.5.1.6
Evidence: physical interaction evidence used in manual assertion (ECO:0000353); intact:EBI-961271
References: PMID 12163144

Complex: Methionine adenosyltransferase complex variant 3
Complex Portal accession: CPX-59
Also called: MAT III complex; AdoMet synthetase 3 complex; Methionine adenosyltransferase I/III; MAT-I/III; metk1 complex

Liver specific enzyme complex which catalyses the formation of S-adenosylmethionine from L-methionine and ATP. Requires divalent cations for catalysis, and monovalent cations for activation. Plays an essential role in the preservation of the quiescent and differentiated status of the hepatocyte. MAT I is present in lower amounts than MAT III and is probably predominantly responsible for S-adenosylmethionine biosynthesis under normal conditions. At high methionine concentrations, MAT III, the predominant liver form, switches to a higher specific activity conformation (hysteretic behaviour) and rapidly eliminates methionine excess (By similarity).

Gene Ontology: ATP binding (GO:0005524); methionine adenosyltransferase complex (GO:0048269); methionine adenosyltransferase activity (GO:0004478); S-adenosylmethionine biosynthetic process (GO:0006556)